Kinetic measurements of one enzymatic reaction
Cavia porcellus: estrone sulfotransferase (EC 2.8.2.4), SULT1E1 (P49887). Source: Proposed active site domain in estrogen sulfotransferase as determined by mutational analysis (PMID 8618895).
  - forward direction; recombinant; pH 7.7; concentration(3'-Phosphoadenylyl sulfate) 0 to 1e-05 M, Km(3'-Phosphoadenylyl sulfate) 2.5e-06 ± 2e-07 M, concentration(Estrone) 2e-06 M
  - forward direction
  - forward direction; recombinant; pH 7.7; concentration(3'-Phosphoadenylyl sulfate) 0.0001 to 0.0002 M, Km(Estrone) 8.2e-08 ± 9e-09 M
Homo sapiens: estrone sulfotransferase (EC 2.8.2.4), SULT1E1 (P49888). Source: Site-directed mutagenesis of the substrate-binding cleft of human estrogen sulfotransferase (PMID 11006110).
  - forward direction; tissue liver; rate law Michaelis-Menten; recombinant; pH 7, 37 °C; concentration(Estrone) 5e-08 to 0.00015 M, Km(Estrone) 2e-07 ± 4e-08 M, Vmax 2.717e-07 ± 1.5e-08 mol s^-1 g^-1, Vmax/Km(Estrone) 1.358 l g^-1 s^-1, concentration(3'-Phosphoadenylyl sulfate) 2e-05 M, concentration(unknown compound) 0.0006 to 0.004 mg/ml
  - forward direction; tissue liver

Reaction: 3'-Phosphoadenylyl sulfate + Estrone <-> Adenosine 3',5'-bisphosphate + Estrone 3-sulfate (SABIO-RK)